L-serine biosynthesis in Buchnera aphidicola subsp. Acyrthosiphon pisum (strain Tuc7)

Class: Amino-acid biosynthesis

Sub-pathway: L-serine from 3-phospho-D-glycerate
Step 2 of 3: Phosphoserine aminotransferase, gene serC (BUAPTUC7_306), UniProt B8D7K4, EC 2.6.1.52
  O-phospho-L-serine + 2-oxoglutarate = 3-phosphooxypyruvate + L-glutamate [RHEA:14329]
  4-(phosphooxy)-L-threonine + 2-oxoglutarate = (R)-3-hydroxy-2-oxo-4-phosphooxybutanoate + L-glutamate [RHEA:16573]
  Cofactors: pyridoxal 5'-phosphate
  Location: Cytoplasm
  Function: Catalyzes the reversible conversion of 3-phosphohydroxypyruvate to phosphoserine and of 3-hydroxy-2-oxo-4-phosphonooxybutanoate to phosphohydroxythreonine.
  Evidence for the pathway: by sequence model
